MNXR146288: RE3511

Reaction: S-adenosyl-L-homocysteine (MNXM1102167) + H(+) (MNXM1) + Phosphatidylcholine (MNXM726694) = S-adenosyl-L-methionine (MNXM1363767) + Phosphatidyl-N-dimethylethanolamine (MNXM739989)
Mass and charge balanced.
Compounds:
- S-adenosyl-L-homocysteine (MNXM1102167; chebi:57856), C14H20N6O5S, charge 0, SMILES NC1=NC=NC2=C1N=CN2[C@@H]1O[C@H](CSCC[C@H]([NH3+])C(=O)[O-])[C@@H](O)[C@H]1O
- H(+) (MNXM1; mnx:PROTON), H, charge 1, SMILES [H+]
- Phosphatidylcholine (MNXM726694; biggM:pchol_cho), C10H18NO8P*2, charge 0, SMILES [*]C(=O)OCC(COP(=O)([O-])OCC[N+](C)(C)C)OC([*])=O
- S-adenosyl-L-methionine (MNXM1363767; chebi:59789), C15H23N6O5S, charge 1, SMILES C[S+](CC[C@H]([NH3+])C(=O)[O-])C[C@H]1O[C@@H](N2C=NC3=C2N=CN=C3N)[C@H](O)[C@@H]1O
- Phosphatidyl-N-dimethylethanolamine (MNXM739989; biggM:C04308), C9H16NO8P*2, charge 0, SMILES [*]C(=O)OCC(COP(=O)(O)OCCN(C)C)OC([*])=O
EC numbers: 2.1.1.16 (methylene-fatty-acyl-phospholipid synthase); 2.1.1.71 (phosphatidyl-N-methylethanolamine N-methyltransferase)

The same reaction in each source database:
- BiGG RE3511C (RE3511): S-Adenosyl-L-homocysteine + Phosphatidylcholine = S-Adenosyl-L-methionine + Phosphatidyl-N-dimethylethanolamine
- BiGG RE3511M (RE3511): S-Adenosyl-L-homocysteine + Phosphatidylcholine = S-Adenosyl-L-methionine + Phosphatidyl-N-dimethylethanolamine
- BiGG RE3511R (RE3511): S-Adenosyl-L-homocysteine + Phosphatidylcholine = S-Adenosyl-L-methionine + Phosphatidyl-N-dimethylethanolamine
